probable enterotoxin C
KEGG ortholog K11061
Symbol: entC

Functional classification:
KEGG Orthology (KO) > Brite Hierarchies > Protein families: signaling and cellular processes > Bacterial toxins
Bacterial toxins > Not specified > Enterotoxin

References:
Abe K et al. Effects of depletion of RNA-binding protein Tex on the expression of toxin genes in Clostridium perfringens. Biosci Biotechnol Biochem 74:1564-71 (2010) doi:10.1271/bbb.100135
